EC 1.1.1.138, mannitol 2-dehydrogenase (NADP+) (SABIO-RK enzyme)
Other names: D-mannitol:NADP+ 2-oxidoreductase; mannitol 2-dehydrogenase (NADP+)
Class: Oxidoreductases > Acting on the CH-OH group of donors > With NAD(+) or NADP(+) as acceptor

Reactions measured:
- NADP+ + D-Mannitol <-> H+ + NADPH + D-Fructose